Organisms with evidence: Streptomyces avermitilis
Source: MetaCyc

Reaction steps:
1. rutin + H2O => quercetin-3-glucoside + β-L-rhamnopyranose (EC 3.2.1.40)
   enzyme: rutin α-L-rhamnosidase [Streptomyces avermitilis], encoded by sav_828 (SAV_828)
2. quercetin-3-glucoside + H2O => quercetin + D-glucopyranose (EC 3.2.1.62)
   enzyme: isoquercitrin-3-O-glucosidase (f3gII), gene not recorded (protein flavonol-3-O-glycosidase); inhibited by Cu2+
   enzyme: isoquercitrin-3-O-glucosidase (f3gI), gene not recorded (protein flavonol-3-O-glycosidase); inhibited by Cu2+
3. rutin + H2O => quercetin + rutinose (EC 3.2.1.-)
   enzyme: rutin hydrolase (RDE I), gene not recorded; inhibited by copper sulfate
   enzyme: rutin-3-O-diglycosidase (f3gII), gene not recorded (protein flavonol-3-O-glycosidase); inhibited by Cu2+
   enzyme: rutin-3-O-β-heterodisaccharide glucosidase (FHG II), gene not recorded (protein flavonol 3-O-β-heterodisaccharide glucosidase)
   enzyme: rutinase, gene not recorded; inhibited by formaldehyde, silver nitrate, iodate, Hg2+, Al3+, pyridine, dimethylamine, quinidine
   enzyme: rutin-3-O-β-heterodisaccharide glucosidase (FHG I), gene not recorded (protein flavonol 3-O-β-heterodisaccharide glucosidase)
   enzyme: rutin hydrolase (RDE II), gene not recorded; inhibited by copper sulfate
   enzyme: rutin-3-O-diglycosidase (f3gI), gene not recorded (protein flavonol-3-O-glycosidase); inhibited by Cu2+

Genes (1): sav_828

Pathway name: rutin degradation (plants)

Identifier: PWY-7134
Pathway class: Flavonoid Degradation
Linked pathways: rutin -> rutin biosynthesis
Expected taxonomic range: Magnoliopsida
Expected taxonomic range: Magnoliopsida
